SynGO synapse annotation of P2ry1
Organism: Rattus norvegicus
Type: Gene Ontology causal activity model
Rationale: The paper defines pharmacological finger print to implicate P2Y receptors in modulation of transmitter release. Selected figures independently show subcellular fractionation/western blotting and immunocytochemical staining of isolated synaptosomes. Using commercial antibodies characterized for selective signal upon recombinant expression of cDNA the authors evidence both pre (Figure 5C) and post (6B) synaptic localization. 27/10/2017 Pim - The functional data shown in Figs.1-3 is not specific at the gene paralog level. Gene level involvement is inferred from the integration of gene expression data that assumes that the effects shown with non-specific pharmacological tools are mediated by the gene with the highest expression. - I agree to making this BP annotation w/o direct gene level intervention to capture the involvement of purinergic receptors at the synapse. - Two annotations will be made in this phase of the project relating to the data in Fig.3 ('regulation of presynaptic cytosolic calcium levels (GO:0099509)') and in Fig.1-2 ('regulation of SV exocytosis') - The signaling role of the receptors ('purinergic receptor signaling pathway (GO:0035587)') will be implemented in next phase of the project.. Experimental description: Materials and methods: Male Wistar (6-8 weeks of age 140-160g; Harlan Iberica, Barcelona, Spain) were used throughout this study.......

Annotated activities:
1. activity of P2ry1 [PMID 16000618]
   part of: regulation of synaptic vesicle exocytosis (occurs in glutamatergic synapse (part of hippocampal formation)) [PMID 16000618]

Gene products: P2ry1